Drug group: Diclofenac
KEGG drug group DG00441

Class
* Anti-inflammatory
* DG01504  Nonsteroidal anti-inflammatory drug (NSAID)
* DG01906  Anti-inflammatory drug, acetic acid derivatives
* DG01898  Anti-inflammatory drug, phenylacetic acid derivative
* Metabolizing enzyme substrate
* DG01642  CYP2C9 substrate
* Transporter inhibitor
* DG02866  SLC22A8 inhibitor

Members
* D07816  Diclofenac (USAN/INN)
* D00903  Diclofenac potassium (USP)  <US>
* D00904  Diclofenac sodium (JP19/USP)  <JP/US>
* D07817  Diclofenac diethylamine
* D07818  Diclofenac epolamine  <US>
* D07819  Diclofenac calcium

Comment
* ATC code: D11AX18 M01AB05 M02AA15 S01BC03
